SynGO synapse annotation of Gnb5
Organism: Mus musculus
Type: Gene Ontology causal activity model
Rationale: Figure 2: Electron micrographs show immunolabeling for Gβ5 (GNB5) at the synapse in mouse striatum and hippocampus while labeling was abolished in knockout controls. "In striatum (A-C), and hippocampus (D-F) immunoparticles for Gβ5 were detected postsynaptically along the somatic plasma membrane (arrows), and intracellular sites (crossed arrows) of dendritic shafts (Den) and dendritic spines (s). In addition, immunoparticles for Gβ5 were detected at presynaptic sites, along the extrasynaptic plasma membrane (arrowheads) of axon terminals (at) establishing excitatory synapses with dendritic shafts or dendritic spines (s). Immunoreactivity for Gβ5 was completely absent in Gβ5-/-samples". Experimental description: M&M: "The Gβ5-/-mice were generated previously and were back-crossed with C57/Bl6 mice for six generations" antibody: "We would like to thank Dr. Ching-Kang Jason Chen (VCU) for providing Gβ5-/-mouse line and Dr. William Simonds (NIH) for the generous gift of anti-Gβ5 antibodies"
Gene products: Gnb5

Annotated activities:
1. activity of Gnb5 [electron microscopy, immunodetection assay: PMID 21766168]
   occurs in: presynaptic membrane (part of hippocampal formation) [PMID 21766168]
2. activity of Gnb5 [electron microscopy, immunodetection assay: PMID 21766168]
   occurs in: presynaptic membrane (part of striatum) [PMID 21766168]